A drug

Properties
* Formula: C25H32N2O2
* Exact mass: 392.2464
* Mol weight: 392.53

Efficacy
* Analgesic

Class
* Analgesic
* DG01984  Opioid analgesics

The drug described above: Levomoramide (INN)
KEGG drug D12695

Classification
* Drug groups > Analgesic > DG01984  Opioid analgesics
* Narcotics and psychotropics in Japan [br08308.html] > Narcotics by Control Act Article 2 Table 1 (76 substances)

Cross-references
* CAS: 5666-11-5
* PubChem: 497621108
